Biosynthesis of melatonin in microorganismsIn Escherichia coli (left), tryptophan is converted to serotonin through the intermediate HTP via the action of tryptophan hydroxylase (TPH) and aromatic L-amino acid decarboxylase (DDC)
Melatonin microbe interactions in plant rhizosphere. Imad Aijaz, et al. iScience. 2025 Nov 21;28(11). PMC12594940, F2

Biosynthesis of melatonin in microorganismsIn Escherichia coli (left), tryptophan is converted to serotonin through the intermediate HTP via the action of tryptophan hydroxylase (TPH) and aromatic L-amino acid decarboxylase (DDC). Serotonin is acetylated by aralkylamine N-acetyltransferase (AANAT) to form N-acetylserotonin, which is then methylated by acetylserotonin O-methyltransferase (ASMT) using S-adenosylmethionine (SAM) from the SAM cycle, ultimately producing melatonin. In Saccharomyces cerevisiae (right), melatonin biosynthesis involves a similar pathway with an additional tetrahydrobiopterin (BH4)-dependent system. The BH4 biosynthesis pathway originates from GTP and involves key enzymes such as GTP cyclohydrolase (OCH1), 6-pyruvoyl-tetrahydropterin synthase (PTS), and sepiapterin reductase (SPR). BH4 is regenerated through the activities of dihydropteridine reductase (DHPR) and pterin-4α-carbinolamine dehydratase (PCBD). The SAM cycle (inset) provides the methyl group donor SAM for the final methylation step catalyzed by ASMT.Created in BioRender. Kwon, E. (2025) https://BioRender.com/7ensxfr

Candidate Homo sapiens genes, from OCR of the figure and alias matching: PI3, SPR, PTS, DDC, AANAT, ASMT, ACHE
